# protoheme ferro-lyase (protoporphyrin-forming)
KEGG reaction R00310

Equation
Protoporphyrin + Fe2+ <=> Heme + 2 H+

Compounds
Heme (C00032, C34H32FeN4O4)
H+ (C00080, H)
Protoporphyrin (C02191, C34H34N4O4)
Fe2+ (C14818, Fe)

Substrate-product pairs
Heme / Protoporphyrin (RC01012)

Pathways
Porphyrin metabolism (map00860)
Metabolic pathways (map01100)
Biosynthesis of secondary metabolites (map01110)
Biosynthesis of cofactors (map01240)

Modules
Heme biosynthesis, plants and bacteria, glutamate => heme (M00121)
Heme biosynthesis, animals and fungi, glycine => heme (M00868)

Enzymes
4.99.1.2 alkylmercury lyase (EC 4.98.1.1)

Orthologs
protoporphyrin/coproporphyrin ferrochelatase (hemH, FECH, K01772): human FECH; budding yeast HEM15; Arabidopsis FC2, FC1; E. coli hemH

Cross-references
RHEA: 22587
